Acot7 (Cytosolic acyl coenzyme A thioester hydrolase, Q64559, 1), Rattus norvegicus
============================================================

Lipid metabolism enzyme curated in SwissLipids (SLP:000000614). Curated reactions: 6.

- hexadecanoyl-CoA + H2O => CoA + hexadecanoate + H+ [RHEA:16646]
- H2O + dodecanoyl-CoA => CoA + H+ + dodecanoate [RHEA:30136]
- tetradecanoyl-CoA + H2O => CoA + H+ + tetradecanoate [RHEA:40120]
- H2O + decanoyl-CoA => decanoate + H+ + CoA [RHEA:40060]
- octanoyl-CoA + H2O => H+ + CoA + octanoate [RHEA:30144]
- H2O + octadecanoyl-CoA => CoA + octadecanoate + H+ [RHEA:30140]